A biochemical reaction

Equation
(Stearoyl)adenylate + Peptidyl-carrier protein <=> AMP + Stearoyl-[(hydroxy)phthioceranic acid synthase]

Compounds
AMP (C00020, C10H14N5O7P)
Peptidyl-carrier protein (C21097, HSR)
(Stearoyl)adenylate (C22132, C28H48N5O8P)
Stearoyl-[(hydroxy)phthioceranic acid synthase] (C22134, C34H63N4O10PSR2)

This reaction is palmitate:holo-[(hydroxy)phthioceranic acid synthase] ligase.
KEGG reaction R12394

Enzymes
long-chain fatty acid adenylase/transferase FadD23 (EC 6.2.1.57)

Comment
the second step of two-step reaction (see R12395, R12393+R12394)

Cross-references
RHEA: 59215
